Text mining of the figure suggests these Homo sapiens genes: RHEB, PDK1, TSC2, EIF4E, PTEN, RICTOR

Caption: The mTOR signaling pathway. In response to insulin stimuli, IGFR activates the IRS that leads to the phosphorylation and activation of Akt. Activated Akt phosphorylates TSC2 to suppress its inhibitory effect on Rheb-GTP recycling from Rheb-GDP that is required for mTOR activation. Rheb-GTP can then activate the mTORC1 complex (mTOR, Raptor and GβL) to exert control over protein synthesis by phosphorylating 4E-BP and P70S6K, which are two key regulators of ribosome assembly. Under periods of cellular stress such as hypoxia, low ATP, or DNA damage, AMP kinase acts to inhibit mTORC1 by activating the TSC2 protein in human cells. The mTORC2 complex can be activated at its regulator subunit mSin1 by Akt or by PI3K-generated PIP3. Activated mTORC2 phosphorylates Akt in a positive feedback loop. Abbreviations are: IGFR, Insulin growth factor receptor; IRS, Insulin receptor substrate; PI3K, Phosphoinositide 3-kinase; PTEN, Phosphatase and tensin homolog; PIP2, Phosphatidylinositol (4,5)-bisphosphate; PIP3, Phosphatidylinositol (3,4,5)-trisphosphate; TSC2, Tuberous sclerosis complex 2; Rheb, Ras homolog enriched in brain; mTOR, Mechanistic target of rapamycin; Raptor, Regulatory-associated protein of mTOR; mSin1, mammalian SAPK interacting protein 1; Rictor, rapamycin insensitive companion of mTOR; GβL, G protein beta subunit-like; 4E-BP, Eukaryotic translation initiation factor 4E-binding protein 1; eIF4E, Eukaryotic translation initiation factor 4E; P70S6K, Ribosomal protein S6 kinase beta-1; S6, Ribosomal protein S6.
Paper: mTOR Signaling in Metabolic Stress Adaptation. Cheng-Wei Wu, et al. Biomolecules. 2021 May;11(5):681. PMC8147357, F1
Pathway figure: mTOR Signaling in Metabolic Stress Adaptation
